Recon3D: Miscellaneous (part 2 of 3)
Organism: Homo sapiens
374 reactions and 1054 genes.

131. Tryptase, EC 3.4.21.59
   2 H2O + Kinetensin ⇌ L-Leucine + Kinetensin 1-3 + Kinetensin 4-8  (extracellular space)
   Genes: TPSAB1 or TPSB2 or TPSD1
   Evidence: PMID 1800960

132. Peroxidase, EC 1.11.1.7
   3 Hydrogen Peroxide + 2 Cyanosulfurous Acid Anion → 2 H2O + 6 H+ + 2 Sulfite + 2 Cyanate  (cytosol)
   Genes: TPO or PRDX6
   Evidence: PMID 11013238

133. Peroxidase, EC 1.11.1.7
   3 Hydrogen Peroxide + 2 Cyanosulfurous Acid Anion → 6 H+ + 2 H2O + 2 Sulfite + 2 Cyanate  (extracellular space)
   Genes: LPO
   Evidence: PMID 11013238

134. Peroxidase, EC 1.11.1.7
   3 Hydrogen Peroxide + 2 Cyanosulfurous Acid Anion → 2 H2O + 6 H+ + 2 Sulfite + 2 Cyanate  (lysosome)
   Genes: MPO or PRDX6
   Evidence: PMID 11013238

135. Peroxidase, EC 1.11.1.7
   3 Hydrogen Peroxide + 2 Cyanosulfurous Acid Anion → 2 H2O + 6 H+ + 2 Sulfite + 2 Cyanate  (nucleus)
   Genes: MPO
   Evidence: PMID 11013238

136. Neurolysin, EC 3.4.24.16
   H2O + Neurotensin ⇌ Neurotensin 1-10 + Neurotensin 11-13  (cytosol)
   Evidence: PMID 11284698, 8869556, 9257187

137. Neurolysin, EC 3.4.24.16
   H2O + Neurotensin ⇌ Neurotensin 1-10 + Neurotensin 11-13  (mitochondrion)
   Genes: NLN
   Evidence: PMID 11284698, 8869556, 9257187

138. Thimet Oligopeptidase, EC 3.4.24.15
   H2O + Dynorphin A 1-8 ⇌ Dynorphin A (1-5) + Dynorphin A (6-8)  (cytosol)
   Evidence: PMID 11284698, 8373360

139. Thimet Oligopeptidase, EC 3.4.24.15
   2 H2O + Dynorphin B ⇌ Dynorphin A (1-5) + Dynorphin B (10-13) + Dynorphin B (6-9)  (cytosol)
   Evidence: PMID 11284698, 8373360

140. L-Iditol 2-Dehydrogenase, EC 1.1.1.14
   NAD+ + L-Iditol ⇌ H+ + NADH + L-Sorbose  (cytosol)
   Evidence: PMID 6870831

141. Thiosulfate Sulfurtransferase, EC 2.8.1.1
   Hydrogen Cyanide + Thiosulfate ⇌ H+ + Sulfite + Thiocyanate  (mitochondrion)
   Genes: TST
   Evidence: PMID 1953758, 9070219

142. Dihydrolipoyl Dehydrogenase, EC 1.8.1.4
   H+ + Hydrogen Peroxide + Thiocyanate ⇌ H2O + Hypothiocyanite  (mitochondrion)
   Genes: BCKDHA or BCKDHB or DLD
   Evidence: PMID 11013238, 9665099

143. 2',3'-Cyclic-Nucleotide 3'-Phosphodiesterase, EC 3.1.4.37
   H2O + 2,3-Cyclic Uridine-5'-Monophosphate ⇌ H+ + 3-Uridine-5'-Monophosphate  (cytosol)
   Evidence: PMID 12225906
   Note: IT - fixed proton

144. 2',3'-Cyclic-Nucleotide 3'-Phosphodiesterase, EC 3.1.4.37
   H2O + 2,3-Cyclic Uridine-5'-Monophosphate ⇌ H+ + 3-Uridine-5'-Monophosphate  (extracellular space)
   Genes: CNP
   Evidence: PMID 12225906

145. 3Alpha-Hydroxysteroid 3-Dehydrogenase (Si-Specific), EC 1.1.1.50
   H+ + NADH + 5Alpha-Pregnane-3,20-Dione ⇌ NAD+ + Allopregnanolone  (cytosol)
   Evidence: PMID 12416991

146. Steroid 21-Monooxygenase, EC 1.14.99.10
   Oxygen + H+ + NADH + Allopregnanolone → H2O + NAD+ + 21-Hydroxyallopregnanolone  (cytosol)
   Evidence: PMID 12376740

147. Steroid 21-Monooxygenase, EC 1.14.99.10
   Oxygen + H+ + NADH + Allopregnanolone → H2O + NAD+ + 21-Hydroxyallopregnanolone  (endoplasmic reticulum)
   Genes: CYP21A2
   Evidence: PMID 12376740

148. RE2221
   Oxygen + H+ + NADH + 8-Dehydrocholesterol → H2O + NAD+ + 27Alpha-Hydroxy-8-Dehydrocholesterol  (cytosol)
   Evidence: PMID 11254748, 12581873

149. RE2221
   Oxygen + H+ + NADH + 8-Dehydrocholesterol → H2O + NAD+ + 27Alpha-Hydroxy-8-Dehydrocholesterol  (mitochondrion)
   Genes: CYP27A1
   Evidence: PMID 11254748, 12581873

150. Tissue Kallikrein, EC 3.4.21.35
   2 H2O + Somatostatin → L-Alanine + Glycine + Somatostatin Fragment 3-14  (cytosol)
   Evidence: PMID 9355730

151. Tripeptidyl-Peptidase I, EC 3.4.14.9
   H2O + Neuromedin B ⇌ Neuromedin B (1-3) + Neuromedin B (4-10)  (cytosol)
   Evidence: PMID 12038963

152. Tripeptidyl-Peptidase I, EC 3.4.14.9
   H2O + Neuromedin B ⇌ Neuromedin B (1-3) + Neuromedin B (4-10)  (lysosome)
   Genes: TPP1
   Evidence: PMID 12038963

153. Pyroglutamyl-Peptidase Ii, EC 3.4.19.6
   H2O + Thyrotropin Releasing Hormone ⇌ 5-Oxoprolinate + Histidyl-Prolinamide  (cytosol)
   Genes: TRHDE
   Evidence: PMID 10491199

154. Glucuronosyltransferase, EC 2.4.1.17
   Uridine-5'-Diphosphate-Glucuronate + 3'-Carboxy-Alpha-Chromanol → Uridine Diphosphate + Alpha-Cehc-Glucuronide  (endoplasmic reticulum)
   Genes: UGT1A9 or UGT2B11 or UGT2B17 or UGT2B4 or UGT2B7 or UGT1A6 or UGT1A4 or UGT1A3 or UGT1A5 or UGT2B10 or UGT2B15 or UGT2B28 or UGT1A7 or UGT1A10 or UGT1A1
   Evidence: PMID 10191290

155. Glucuronosyltransferase, EC 2.4.1.17
   Uridine-5'-Diphosphate-Glucuronate + Gama-Carboxyethyl-Hydroxychroman → Uridine Diphosphate + Gama-Cehc-Glucuronide  (endoplasmic reticulum)
   Genes: UGT1A9 or UGT2B11 or UGT2B17 or UGT2B4 or UGT2B7 or UGT1A6 or UGT1A4 or UGT1A3 or UGT1A5 or UGT2B10 or UGT2B15 or UGT2B28 or UGT1A7 or UGT1A10 or UGT1A1
   Evidence: PMID 10191290

156. RE2444, EC 2.5.1.18
   H2O + 5-Ht-Moduline ⇌ L-Leucyl-L-Serine + L-Alanyl-L-Leucine  (cytosol)
   Evidence: PMID 10440096

157. Peptidyl-Dipeptidase A, EC 3.4.15.1
   H2O + N-Acetyl-Seryl-Aspartyl-Lysyl-Proline ⇌ N-Acetyl-Seryl-Aspartate + Lysyl-Proline  (cytosol)
   Genes: ACE or ACE2
   Evidence: PMID 11244003

158. Peptidyl-Dipeptidase A, EC 3.4.15.1
   H2O + N-Acetyl-Seryl-Aspartyl-Lysyl-Proline ⇌ N-Acetyl-Seryl-Aspartate + Lysyl-Proline  (extracellular space)
   Genes: ACE or ACE2
   Evidence: PMID 11244003

159. Quinine 3-Monooxygenase, EC 1.14.13.67
   Oxygen + H+ + NADPH + Diazepam → H2O + NADP+ + Formaldehyde + Nordazepam  (cytosol)
   Evidence: PMID 9586962

160. Quinine 3-Monooxygenase, EC 1.14.13.67
   Oxygen + H+ + NADPH + Diazepam → H2O + NADP+ + Formaldehyde + Nordazepam  (endoplasmic reticulum)
   Genes: CYP3A4
   Evidence: PMID 9586962

161. Peroxidase, EC 1.11.1.7
   Hydrogen Peroxide + H+ + Chloride ⇌ H2O + Hypochlorous Acid  (cytosol)
   Genes: TPO or PRDX6
   Evidence: PMID 10753880

162. Peroxidase, EC 1.11.1.7
   H+ + Nitrite + Hypochlorous Acid ⇌ H2O + Nitryl Chloride  (cytosol)
   Genes: TPO or PRDX6
   Evidence: PMID 9450756

163. Peroxidase, EC 1.11.1.7
   H+ + Chloride + Hydrogen Peroxide ⇌ H2O + Hypochlorous Acid  (extracellular space)
   Genes: LPO
   Evidence: PMID 10753880

164. Peroxidase, EC 1.11.1.7
   H+ + Hypochlorous Acid + Nitrite ⇌ H2O + Nitryl Chloride  (extracellular space)
   Genes: LPO
   Evidence: PMID 9450756

165. Peroxidase, EC 1.11.1.7
   H+ + Hydrogen Peroxide + Chloride ⇌ H2O + Hypochlorous Acid  (lysosome)
   Genes: MPO or PRDX6
   Evidence: PMID 10753880

166. Peroxidase, EC 1.11.1.7
   H+ + Hypochlorous Acid + Nitrite ⇌ H2O + Nitryl Chloride  (lysosome)
   Genes: MPO or PRDX6
   Evidence: PMID 9450756

167. Peroxidase, EC 1.11.1.7
   H+ + Hydrogen Peroxide + Chloride ⇌ H2O + Hypochlorous Acid  (nucleus)
   Genes: MPO
   Evidence: PMID 10753880

168. Peroxidase, EC 1.11.1.7
   H+ + Hypochlorous Acid + Nitrite ⇌ H2O + Nitryl Chloride  (nucleus)
   Genes: MPO
   Evidence: PMID 9450756

169. NADPH:Quinone Reductase, EC 1.6.5.5
   H+ + NADPH + Dopaminochrome ⇌ NADP+ + Leukoaminochrome  (cytosol)
   Evidence: PMID 9164836

170. Beta-Glucuronidase, EC 3.2.1.31
   H2O + Gama-Cehc-Glucuronide ⇌ H+ + D-Glucuronate + Gama-Carboxyethyl-Hydroxychroman  (extracellular space)
   Genes: KL
   Evidence: PMID 10191290

171. Beta-Glucuronidase, EC 3.2.1.31
   H2O + Alpha-Cehc-Glucuronide ⇌ H+ + D-Glucuronate + 3'-Carboxy-Alpha-Chromanol  (extracellular space)
   Genes: KL
   Evidence: PMID 10191290, 10690708, 11087858, 11818531

172. Beta-Glucuronidase, EC 3.2.1.31
   H2O + Gama-Cehc-Glucuronide ⇌ H+ + D-Glucuronate + Gama-Carboxyethyl-Hydroxychroman  (lysosome)
   Genes: GUSB
   Evidence: PMID 10191290

173. Beta-Glucuronidase, EC 3.2.1.31
   H2O + Alpha-Cehc-Glucuronide ⇌ H+ + D-Glucuronate + 3'-Carboxy-Alpha-Chromanol  (lysosome)
   Genes: GUSB
   Evidence: PMID 10191290, 10690708, 11087858, 11818531

174. Glucuronosyltransferase, EC 2.4.1.17
   Uridine-5'-Diphosphate-Glucuronate + 2-Hydroxyamino-3,8-Dimethylimidazo[4,5-F]Quinoxaline → H+ + Uridine Diphosphate + 2-Hydroxyamino-Meiqx-N2-(Beta-1-Glucosiduronyl)-2-Hydroxyamino-3,8-Dimethylimidazo[4,5-F]Quinoxaline  (cytosol)
   Genes: UGT1A1
   Evidence: PMID 10537291

175. Glucuronosyltransferase, EC 2.4.1.17
   Uridine-5'-Diphosphate-Glucuronate + 2-Hydroxyamino-3,8-Dimethylimidazo[4,5-F]Quinoxaline → H+ + Uridine Diphosphate + 2-Hydroxyamino-Meiqx-N2-(Beta-1-Glucosiduronyl)-2-Hydroxyamino-3,8-Dimethylimidazo[4,5-F]Quinoxaline  (endoplasmic reticulum)
   Genes: UGT1A9 or UGT2B11 or UGT2B17 or UGT2B4 or UGT2B7 or UGT1A6 or UGT1A4 or UGT1A3 or UGT1A5 or UGT2B10 or UGT2B15 or UGT2B28 or UGT1A7 or UGT1A10 or UGT1A1
   Evidence: PMID 10537291

176. RE3515, EC 1.14.13.30
   3-(Methylthio)Propionate ⇌ Methanethiol + Acrylate  (cytosol)
   Evidence: PMID 479166

177. P-Cresol Sulfate Formation from P-Cresol
   3'-Phosphoadenylyl Sulfate + P-Cresol → Adenosine 3,5-Bismonophosphate + P-Cresol Sulfate  (cytosol)
   Genes: SULT1A1
   Evidence: PMID 19667173, 22306194
   Note: AH: p-cresol sulfate is a common mammalian-microbial co-metabolite that is formed from microbiota-derived p-cresol. Carried out by the same human cytosolic sulfotransferase SULT1A1 (gene ID 6817) that works on acetaminophen (also in hepatocytes).

178. Indoxyl Formation from Indole
   H2O + NADP+ + Indole → 2 H+ + NADPH + Indoxyl  (cytosol)
   Genes: CYP2E1
   Evidence: PMID 11808865, 12064372, 21343587
   Note: AH: Indoxyl sulfate is formed from bacteria-derived indole via indoxyl in the liver. Carried out by cytochrome P450, family 2, subfamily E, polypeptide 1 (CYP2E1) and sulfotransferase SULT1A1.

179. Indoxyl Sulfate Formation from Indoxyl
   3'-Phosphoadenylyl Sulfate + Indoxyl → Adenosine 3,5-Bismonophosphate + Indoxyl Sulfate  (cytosol)
   Genes: SULT1A1
   Evidence: PMID 11808865, 12064372, 21343587
   Note: AH: Indoxyl sulfate is formed from bacteria-derived indole via indoxyl in the liver. Carried out by cytochrome P450, family 2, subfamily E, polypeptide 1 (CYP2E1) and sulfotransferase SULT1A1.

180. Carboxylic Acid Dissociation, EC 4.2.1.1
   H2O + CO2 ⇌ H+ + Bicarbonate  (cytosol)
   Genes: CA3 or CA12 or CA13 or CA4 or CA7 or CA14 or CA7 or CA12 or CA1 or CA9 or CA2 or CA6
   Evidence: PMID 11101628, 11172051, 11676494, 14600151, 7574487

181. HMR_8749, EC 2.7.1.68
   H+ + Bicarbonate ⇌ Carbonic Acid  (cytosol)

182. Propanoate:Coa Ligase (AMP-Forming) Ec:6.2.1.1 Ec:6.2.1.17, EC 1.5.1.3
   H+ + ATP + Propionate → Diphosphate + Propinol Adenylate  (cytosol)
   Genes: ACSS3 or ACSS2 or ACSS1
   Evidence: PMID 10843999, 1924964, 2009071, 2884217, 7341659

183. Propinol Adenylate:Coa Ligase (AMP-Forming) Ec:6.2.1.17 Ec:6.2.1.1
   CoA + Propinol Adenylate → H+ + AMP + Propanoyl Coenzyme A  (cytosol)
   Genes: ACSS3 or ACSS2 or ACSS1
   Evidence: PMID 10843999, 1924964, 2009071, 2884217, 7341659

184. Isocitrate:NADP+ Oxidoreductase (Decarboxylating) Ec:1.1.1.42
   NADP+ + Isocitric Acid ⇌ H+ + NADPH + Oxalosuccinate  (cytosol)
   Genes: IDH1 or IDH2
   Evidence: PMID 10521434, 16489927, 9866202

185. Oxalosuccinate:NADP+ Oxidoreductase (Decarboxylating) Ec:1.1.1.42
   H+ + Oxalosuccinate → 2-Oxoglutarate + CO2  (cytosol)
   Genes: IDH1
   Evidence: PMID 16489927, 9866202

186. Peptide-L-Aspartate, 2-Oxoglutarate:Oxygen Oxidoreductase (3-Hydroxylating), EC 1.14.11.16
   Oxygen + 2-Oxoglutarate + Peptide-L-Aspartate → CO2 + Succinate + Peptide-3-Hydroxy-L-Aspartate  (cytosol)
   Genes: HIF1AN or ASPH

187. Oxaloacetate Decarboxylase, EC 1.1.1.38, 1.1.1.40, 4.1.1.3
   H+ + Oxaloacetate → Pyruvate + CO2  (cytosol)

188. D-Glyceraldehyde:NAD+ Oxidoreductase Ec:1.2.1.3
   H2O + NAD+ + D-Glyceraldehyde ⇌ 2 H+ + NADH + D-Glycerate  (cytosol)
   Genes: ALDH3A2 or ALDH2 or ALDH1B1 or ALDH9A1 or ALDH7A1
   Evidence: PMID 12705826, 170276, 6189823, 6285247, 8155713

189. ATP:(R)-Glycerate 3-Phosphotransferase Ec:2.7.1.31
   ATP + D-Glycerate → H+ + ADP + 3-Phospho-D-Glycerate  (cytosol)
   Genes: GLYCTK
   Evidence: PMID 16753811, 216417, 2537226, 6252205

190. Transport of De-Fuc Form of Pa6, Lysosomal
   De-Fuc Form Of Pa6 (Wo Peptide Linkage) [cytosol] ⇌ De-Fuc Form Of Pa6 (Wo Peptide Linkage) [lysosome]

191. HMR_0024
   PPARA (EnsG00000186951) + Fatty-Acid-Ligands that activate PPAR-Alpha → Activation-PPARA  (nucleus)
   Genes: CREBBP or RORA or SMARCD3 or NCOA1 or TBL1X or FHL2 or NCOA3 or MED1 or NR1D1 or SIN3B or HELZ2 or GRHL1 or TGS1 or NCOA2 or NCOR1 or CARM1 or ANKRD1 or FABP1 or SIN3A or HDAC3 or CHD9 or TBL1XR1 or RXRA or PPARA or NCOR2 or NCOA6

192. HMR 5409, EC 3.1.1.13
   Carbonic Acid → H+ + Bicarbonate  (extracellular space)

193. Carbonic Acid Hydro-Lyase, EC 4.2.1.1
   H+ + Bicarbonate ⇌ H2O + CO2  (extracellular space)
   Genes: CA12 or CA2 or CA9 or CA14 or CA6 or CA1 or CA4 or CA7 or CA8 or CA13
   Evidence: PMID 10938543, 11493685, 12713833, 12747791, 14640555, 17259996, 17504134, 17826101, 7011879, 7672338

194. Ferredoxin:NADP+ Oxidoreductase, EC 1.18.1.2
   H+ + NADP+ + 2 Reduced-Ferredoxin ⇌ NADPH + 2 Oxidized-Ferredoxin  (mitochondrion)
   Genes: FDXR

195. Carboxylesterase, EC 3.1.1.1, 3.1.1.84, 3.1.1.56
   H2O + Cocaine → H+ + Benzoate + Ecgoninium Methyl Ester  (cytosol)
   Genes: CES5A or CES3 or CES2 or CES1

196. Glucan 1, 4-Alpha-Glucosidase, EC 3.2.1.3, 3.2.1.10
   H2O + Dextrin → D-Glucose + Dextrin(N-1)  (cytosol)
   Genes: SI or KANSL3 or SAP130 or PRRT2 or SETD5 or EIF4EBP3 or MGAM

197. P1, P4-Bis (5'-Guanosyl)-Tetraphosphate Guanylylhydrolase, EC 3.6.1.17
   H2O + P1,P4-Bis(5'-Guanosyl) Tetraphosphate → 2 H+ + GTP + Guanosine-5'-Monophosphate  (cytosol)
   Genes: NUDT2

198. GTP:Mrna Guanylyltransferase, EC 2.7.7.50
   H+ + GTP + (5')Pppur-Mrna ⇌ Diphosphate + G(5')Pppr-Rna  (cytosol)
   Genes: RNGTT

199. S-Adenosyl-L-Methionine:Mrna (Guanine-N7-)-Methyltransferase, EC 2.1.1.56
   S-Adenosyl-L-Methionine + G(5')Pppr-Rna ⇌ S-Adenosyl-L-Homocysteine + M7G(5')Pppr-Rna  (cytosol)
   Genes: RNMT

200. S-Adenosyl-L-Methionine:5- (N7-Methyl 5-Triphosphoguanosine)- (Purine-Ribonucleotide)-[Mrna] 2-O-Methyltransferase, EC 2.1.1.57
   H+ + S-Adenosyl-L-Homocysteine + M7G(5')Ppprm-Rna (Mrna Containing A 2'-O-Methylpurine Cap) ⇌ S-Adenosyl-L-Methionine + M7G(5')Pppr-Rna  (cytosol)
   Genes: CMTR1

201. Virtual ReactionPotential Definition, EC 2.3.1.85
   2 H2O + 7 S-Adenosyl-L-Methionine → 7 H+ + 7 S-Adenosyl-L-Homocysteine + CO2 + 6 Activated Methyl Group  (cytosol)
   Evidence: PMID 12810727, 6884990

202. Band Membrane Protein-Methyltransferase
   S-Adenosyl-L-Methionine + Band Membrane Protein (Universal, Erythrocyte --> 2.1,3,4.1) ⇌ H+ + S-Adenosyl-L-Homocysteine + Band Membrane Protein (Methylated, Universal, Erythrocyte -> 2.1,3,4.1)  (cytosol)
   Evidence: PMID 21749716
   Note: taken from RBC model

203. S-Adenosyl-L-Methionine:Protein-L-Isoaspartate O-Methyltransferase, EC 2.1.1.77
   H+ + S-Adenosyl-L-Homocysteine + Protein-L-Isoaspartate-Methyl-Ester ⇌ S-Adenosyl-L-Methionine + Protein-L-Isoaspartate  (cytosol)
   Genes: PCMT1

204. Catechol O-Methyltransferase, EC 2.1.1.6
   S-Adenosyl-L-Methionine + N-Benzoylglycinate → H+ + S-Adenosyl-L-Homocysteine + O-Methylhippurate  (cytosol)
   Evidence: PMID 4436409

205. S-Adenosyl-L-Methionine:Thiopurine S-Methyltransferase, EC 2.1.1.67
   H+ + S-Adenosyl-L-Homocysteine + 6-Methylmercaptopurine ⇌ S-Adenosyl-L-Methionine + Thiopurine  (cytosol)
   Genes: TPMT

206. S-Adenosyl-L-Methionine:Mrna (2'-O-Methyladenosine-N6-)-Methyltransferase, EC 2.1.1.62
   H+ + S-Adenosyl-L-Homocysteine + M7G(5')Pppm6Am (Mrna Containing An N6,2'-O-Dimethyladenosine Cap) ⇌ S-Adenosyl-L-Methionine + M7G(5')Pppam  (cytosol)
   Genes: METTL3

207. TRNA (Guanine10-N2)-Methyltransferase, EC 2.1.1.214, 2.1.1.215, 2.1.1.216
   H+ + S-Adenosyl-L-Homocysteine + TRNA-Containing-N2-Methylguanine ⇌ S-Adenosyl-L-Methionine + TRNA-Guanine  (cytosol)
   Genes: TRMT11 or TRMT1 or TRMT1L

208. TRNA-Guanosine34:Queuine tRNA-D-Ribosyltransferase, EC 2.4.2.29
   Guanine + TRNA-Queuine ⇌ Queuine + TRNA-Guanine  (cytosol)
   Genes: QTRT2 or QTRT1

209. S-Adenosyl-L-Methionine:tRNA Guanine N7-Methyltransferase;, EC 2.1.1.33
   H+ + S-Adenosyl-L-Homocysteine + TRNA-Containing-N7-Methylguanine ⇌ S-Adenosyl-L-Methionine + TRNA-Guanine  (cytosol)
   Genes: METTL1

210. S-Adenosyl-L-Methionine:tRNA 5-Methylaminomethyl-2-Thiouridine Methyltransferase;, EC 2.8.1.-
   H+ + S-Adenosyl-L-Homocysteine + TRNA-Containing-5-Methylaminomethyl-2-Thiouridylate ⇌ S-Adenosyl-L-Methionine + TRNA-Containing 5-Aminomethyl-2-Thiouridine  (cytosol)
   Genes: TRMU

211. S-Adenosyl-L-Methionine:Arsenite As-Methyltransferase, EC 2.1.1.137
   H+ + S-Adenosyl-L-Methionine + Arsenite ⇌ S-Adenosyl-L-Homocysteine + Methylarsonate  (cytosol)
   Genes: AS3MT

212. S-Adenosyl-L-Methionine:2- (3-Carboxy-3-Aminopropyl)-L-Histidine Methyltransferase, EC 2.1.1.98
   H+ + S-Adenosyl-L-Homocysteine + Peptide-2-[3-Carboxy-3-(Methylammonio)Propyl]-L-Histidine ⇌ S-Adenosyl-L-Methionine + Peptide-2-(3-Carboxy-3-Aminopropyl)-L-Histidine  (cytosol)
   Genes: DPH5

213. [Methionine Synthase]-Methylcob (I)Alamin, S-Adenosylhomocysteine:NADP+ Oxidoreductase, EC 1.16.1.8
   NADPH + 2 S-Adenosyl-L-Methionine + 2 Methionine Synthase-Cob(Ii)Alamin ⇌ H+ + NADP+ + 2 S-Adenosyl-L-Homocysteine + 2 Methionine Synthase-Methylcob(I)Alamin  (cytosol)
   Genes: MTRR

214. GTP:5-Hydroxy-L-Lysine O-Phosphotransferase, EC 2.7.1.81
   GTP + Erythro-5-Hydroxy-L-Lysine ⇌ GDP + 5-Phosphonooxy-L-Lysine  (cytosol)
   Genes: HYKK

215. 5-Phosphonooxy-L-Lysine Phospho-Lyase, EC 4.2.3.134
   H2O + 5-Phosphonooxy-L-Lysine → Ammonium + Orthophosphate + L-Allysine  (cytosol)
   Genes: PHYKPL

216. [1, 4- (N-Acetyl-Beta-D-Glucosaminyl)]N Glycanohydrolase, EC 3.2.1.14
   H2O + Chitin → N-Acetyl-D-Glucosamine + Chitin(N-1)  (cytosol)
   Genes: MANSC1 or CHI3L1 or CHIT1 or CHIA

217. Glycoprotein-N-Acetyl-D-Glucosaminyl-Phospho-D-Mannose N-Acetyl-D-Glucosaminylphosphohydrolase, EC 3.1.4.45
   H2O + Glycoprotein-N-Acetyl-D-Glucosaminyl-Phospho-D-Mannose ⇌ N-Acetyl-D-Glucosamine + Glycoprotein-Phospho-D-Mannose  (cytosol)
   Genes: NAGPA

218. NAD+ ADP-Ribosyltransferase, EC 2.4.2.30
   NAD+ + (Adenosine-5'-Diphosphate-D-Ribosyl)N+1-Acceptor ⇌ H+ + Nicotinamide + (Adenosine-5'-Diphosphate-D-Ribosyl)N-Acceptor  (cytosol)
   Genes: PARP3 or PARP12 or PARP4 or ZC3HAV1 or TNKS2 or PARP11 or PARP2 or PARP6 or PARP9 or PARP16 or PARP1 or PARP8 or TIPARP or PARP14 or PARP15 or TNKS or PARP10

219. Ubiquitin-C-Terminal-Thiolester Hydrolase, EC 3.1.2.15
   H2O + Ubiquitin-C-Terminal-Thiolester → Thiol + Ubiquitin  (cytosol)
   Genes: USP2 or USP28 or USP36 or USP13 or OTUD5 or USP33 or CYLD or USP40 or USP48 or USP14 or USP11 or USP10 or USP31 or USP42 or USP46 or USP5 or USP4 or USP9Y or USP34 or USP35 or USP45 or STAMBP or USP22 or USP9X or USP6 or USP29 or USP26 or USP30 or PAN2 or USP15 or USP37 or USP44 or USP20 or STAMBPL1 or USP8 or USP3 or USP21 or USP12 or USP43 or USP25 or USP16 or USP41P or USP24 or USP1 or USP49 or USP38 or USP47 or USP32 or USP19 or USP18 or USP7 or USP17L2 or USP17L5 or USP17L30 or USP17L30 or USP17L30 or USP17L30 or USP17L30 or USP17L30 or USP17L30 or USP51 or USP17L22 or USP17L9P

220. HMR_9491, EC 6.3.2.19
   ATP + Peptidyl-L-Lysine + Ubiquitin → AMP + Diphosphate + Protein-N-Ubiquityllysine  (cytosol)
   Genes: HECW1 or MYCBP2 or MYLIP or UBE3C or RNF216 or UBR7 or RNF14 or UBR2 or UBA6 or UHRF1 or RNF19A or NEDD4L or NEDD4 or RNF126 or RAD18 or HLTF or UBE2D1 or CHFR or MKRN2 or UBE2T or UBE2A or UBE2K or ITCH or UBE2D4 or CNOT4 or RNF13 or HACE1 or HUWE1 or BRAP or MUL1 or RNF31 or HECTD1 or MARCHF2 or CDC34 or CCNB1IP1 or RNF125 or MIB1 or MID1 or UBE2NL or MGRN1 or STUB1 or UBE2I or RNF40 or HERC1 or UBE2W or UBR5 or CBLL1 or NRF1 or UBE2R2 or NEURL1 or UBE2S or RNF167 or SMURF2 or UBE2D3 or PRPF19 or UBE4A or CBL or RNF8 or RNF130 or UBE3A or CBLB or FANCL or BIRC6 or RNF19B or RNF146 or UBE2B or TRIM32 or RNF2 or RNF115 or RBBP6 or WWP1 or HECTD3 or UBA2 or UBR4 or HERC2 or UBE2M or UBE4B or UBA1 or UBE2D2 or TRAF7 or TRIM5 or UBE2G1 or RNF128 or MKRN1 or RNF138 or MDM2 or MARCHF7 or RNF144B or BARD1 or HECW2 or HERC3 or RNF185 or MARCHF9 or UBE2Q2 or SAE1 or CBLC or COP1 or UBR3 or MARCHF4 or UBA3 or MARCHF1 or MARCHF6 or RNF217 or SHPRH or UHRF2 or LRSAM1 or HERC4 or UBE3B or RNF144A or TRIP12 or TRIM11 or SH3RF1 or RNF20 or SH3RF2 or UBE2L6 or TRIM63 or UBE2Z or UBR1 or AMFR or UBE2J2 or UBE2Q1 or SYVN1 or ZSWIM2 or RNF149 or RNF25 or RCHY1 or RNF123 or RNF180 or HECTD2 or MARCHF8 or RAG1 or RNF187 or RFWD3 or UBE2E3 or UBE2E1 or RNF139 or SH3RF3 or MARCHF10 or MARCHF3 or UBE2C or CBLL2 or UBE2O or RNF152 or UBE2U or UBE2N or MKRN3 or ZNRF2 or RNF182 or PJA1 or SIAH2 or RNF41 or UBA7 or UBE2E2 or TTC3 or MARCHF11 or UBE2F or UBE2G2 or PRKN or UBE2L3 or ZNRF1 or UBE2H or NHLRC1 or RNF133 or SIAH1 or TRIM33 or MIB2 or TOPORS or MARCHF5 or WWP2 or SMURF1 or UBE2J1 or DZIP3 or PJA2 or RING1 or RNF5 or NEURL1B or UBE2QL1 or RNF103

221. Peptidylproline Cis-Trans-Isomerase, EC 5.2.1.8
   Peptidylproline-(Omega=0) ⇌ Peptidylproline-(Omega=180)  (cytosol)
   Genes: FKBP4 or FKBP6 or FKBP7 or PPIE or FKBP1A or FKBP5 or PPIL2 or FKBP3 or PIN4 or FKBP8 or FKBP14 or PPIF or PPWD1 or NKTR or FKBP1B or FKBP9 or PIN1 or PPIL4 or FKBP11 or PPIL1 or PPIG or FKBP10 or CWC27 or PPIB or PPIC or PPID or PPIH or FKBP2 or PPIL6 or PPIA or PPIAL4C or PPIAL4E or PPIAL4G or PPIL3 or PPIAL4A

222. Histone Acetyltransferase, EC 2.3.1.48
   CoA + Histone-N6-Acetyl-L-Lysine ⇌ Acetyl Coenzyme A + Histone-L-Lysine  (cytosol)
   Genes: CREBBP or KAT6A or NCOA1 or EP300 or KAT8 or KAT2A or KAT2B or NCOA3 or GTF3C4 or HAT1 or CDY2B or ELP3 or CLOCK or KAT7 or KAT6B or CDY1 or CDY1B or KAT5 or CDY2A or OGA

223. Acetyl Coenzyme A:Arylamine N-Acetyltransferase, EC 2.3.1.5
   CoA + Acetanilide ⇌ Acetyl Coenzyme A + Aniline  (cytosol)
   Genes: NAT2 or NAT1

224. Protein-Glutamine:Amine Gamma-Glutamyltransferase, EC 2.3.2.13
   Protein-Glutamine + Alkylamine → Ammonium + Protein-N5-Alkylglutamine  (cytosol)
   Genes: TGM1 or TGM5 or F13A1 or TGM3 or F13B or TGM7 or TGM4 or TGM6 or TGM2

225. P1, P3-Bis (5'-Adenosyl)-Triphosphate Adenylohydrolase, EC 3.6.1.29
   H2O + P1,P3-Bis(5'-Adenosyl) Triphosphate → 2 H+ + ADP + AMP  (cytosol)
   Genes: FHIT

226. S-Palmitoylprotein Hydrolase, EC 3.1.2.22
   H2O + S-Palmitoylprotein → Hexadecanoate (N-C16:0) + Protein-L-Cysteine  (cytosol)
   Genes: PPT1 or PPT2 or PPT2 or PPT2 or PPT2 or PPT2 or PPT2

227. Methylated-DNA-[Protein]-Cysteine S-Methyltransferase, EC 2.1.1.63
   Protein-L-Cysteine + Dna-Containing-6-O-Methylguanine ⇌ Dna-Containing-Guanine + Protein-S-Methyl-L-Cysteine  (cytosol)
   Genes: MGMT

228. NADPH:Ferricytochrome Oxidoreductase, EC 1.6.2.4
   H+ + NADP+ + 2 Ferrocytochrome C ⇌ NADPH + 2 Ferricytochrome C  (cytosol)
   Genes: POR

229. Prolyl Oligopeptidase, EC 3.4.21.26
   H2O + Oxytocin → H+ + Glycinamide + Oxytocin-1-8  (cytosol)
   Genes: PREP

230. Rhodopsin Kinase, EC 2.7.11.14
   ATP + Rhodopsin → ADP + Phosphorhodopsin  (cytosol)
   Genes: GRK7 or GRK1

231. Alpha-Tubulin:L-Tyrosine Ligase (ADP-Forming), EC 6.3.2.25
   ATP + L-Tyrosine + Detyrosinated-Alpha-Tubulin ⇌ H+ + ADP + Orthophosphate + Alpha-Tubulin  (cytosol)
   Genes: TTL or BRPF1 or TTLL10

232. Polynucleotide 3'-Phosphohydrolase, EC 3.1.3.32
   H2O + 3'-Phosphopolynucleotide → 2 H+ + Orthophosphate + Polynucleotide  (cytosol)
   Genes: PNKP

233. 5'-Phosphopolynucleotide 5'-Phosphohydrolase, EC 3.1.3.33
   H2O + 5-Phosphopolynucleotide → Orthophosphate + Polynucleotide  (cytosol)
   Genes: RNGTT

234. Tetradecanoyl Coenzyme A:Glycylpeptide N-Tetradecanoyltransferase, EC 2.3.1.97
   CoA + N-Tetradecanoylglycylpeptide ⇌ Myristoyl Coenzyme A + Glycylpeptide  (cytosol)
   Genes: NMT1 or NMT2

235. Nomega, Nomega'-Dimethyl-L-Arginine Dimethylamidohydrolase, EC 3.5.3.18
   H2O + NG,NG-Dimethyl-L-arginine → L-Citrulline + Dimethylamine  (cytosol)
   Genes: DDAH1 or DDAH2

236. Flavin-Containing Monooxygenase, EC 1.14.13.8
   Oxygen + NADPH + N,N-Dimethylmethanamine → H2O + NADP+ + Trimethylamine N-Oxide  (cytosol)
   Genes: FMO3 or FMO1 or FMO4 or FMO2 or FMO6P or FMO5

237. N-Acyl-O-Acetylneuraminate O-Acetylesterase, EC 3.1.1.53
   H2O + N-Acetyl-O-Acetylneuraminate → Acetate + N-Acetylneuraminate  (cytosol)
   Genes: SIAE

238. Acetate:Coa Ligase (AMP-Forming), EC 6.2.1.1
   H+ + ATP + Acetate → Diphosphate + Acetyl Adenylate  (cytosol)
   Genes: ACSS2 or ACSS1
   Evidence: PMID 10843999, 14086739, 238571, 2901103

239. Acetyl Adenylate:Coa Ligase (AMP-Forming), EC 6.2.1.1
   CoA + Acetyl Adenylate → H+ + Acetyl Coenzyme A + AMP  (cytosol)
   Genes: ACSS2 or ACSS1
   Evidence: PMID 10843999, 14086739, 238571, 2901103

240. N-Acetylneuraminate, Ferrocytochrome-B5:Oxygen Oxidoreductase (N-Acetyl-Hydroxylating), EC 1.14.18.2
   H2O + Oxygen + NAD+ + 3 N-Acetylneuraminate → H+ + NADH + 3 NeuNGc  (cytosol)
   Genes: CMAHP
   Evidence: PMID 11522391, 12192086

241. Aminoacyl-tRNA Aminoacylhydrolase, EC 3.1.1.29
   H2O + N-Substituted-Aminoacyl-tRNA → N-Substituted-Amino-Acid + TRNA  (cytosol)
   Genes: PTRH2 or MRPL58 or PTRH1

242. Delta2-Isopentenyl-Diphosphate:tRNA Isopentenyltransferase, EC 2.5.1.75
   Diphosphate + TRNA-Containing-6-Isopentenyladenosine ⇌ Dimethylallyl Diphosphate + TRNA  (cytosol)
   Genes: TRIT1

243. TRNA-Uridine Uracilmutase, EC 5.4.99.12
   TRNA-Pseudouridine ⇌ TRNA-Uridine  (cytosol)
   Genes: PUS1

244. ATP:Beta-Adrenergic-Receptor Phosphotransferase, EC 2.7.11.15
   H+ + ATP + Beta-Adrenergic-Receptor → ADP + Phospho-Beta-Adrenergic-Receptor  (cytosol)
   Genes: GRK3 or GRK2

245. N-Acetylmuramoyl-Ala Amidohydrolase, EC 3.5.1.28
   H2O + N-Acetylmuramoyl-Ala → L-Alanine + N-Acetylmuramate  (cytosol)
   Genes: PGLYRP1 or PGLYRP3 or PGLYRP2 or PGLYRP4

246. N4- (Beta-N-Acetyl-D-Glucosaminyl)-L-Asparagine Amidohydrolase, EC 3.5.1.26
   H2O + N4-(Acetyl-Beta-D-Glucosaminyl)Asparagine → H+ + L-Aspartate + N-Acetyl-Beta-D-Glucosaminylamine  (cytosol)
   Genes: AGA

247. N-Linked-Glycopeptide- (N-Acetyl-Beta-D-Glucosaminyl)-L-Asparagine Amidohydrolase, EC 3.5.1.52
   H2O + 4-N-(N-Acetyl-D-Glucosaminyl)-Protein → N-Acetyl-Beta-D-Glucosaminylamine + Peptide-L-Aspartate  (cytosol)
   Genes: NGLY1

248. Indole-3-Acetamide Amidohydrolase, EC 3.5.1.4
   H2O + (Indol-3-Yl)Acetamide → Ammonium + Indole-3-Acetate  (cytosol)
   Genes: FAAH2

249. ATP:[3-Methyl-2-Oxobutanoate Dehydrogenase (Lipoamide)] Phosphotransferase, EC 2.7.11.4
   H+ + ATP + [3-Methyl-2-Oxobutanoate Dehydrogenase (2-Methylpropanoyl-Transferring)] ⇌ ADP + [3-Methyl-2-Oxobutanoate Dehydrogenase (2-Methylpropanoyl-Transferring)] Phosphate  (cytosol)
   Genes: BCKDK

250. Sn-Glycero-3-Phospho-1-Inositol Inositolphosphohydrolase, EC 3.1.4.43
   H2O + Sn-Glycero-3-Phospho-1-Inositol → H+ + Glycerol + 1D-Myo-Inositol 1-Phosphate  (cytosol)
   Genes: GDPD2 or ANXA3

251. 1- (Sn-Glycero-3-Phospho)-1D-Myo-Inositol Glycerophosphohydrolase, EC 3.1.4.44
   H2O + Sn-Glycero-3-Phospho-1-Inositol → H+ + Myo-Inositol + Glycerol 3-Phosphate  (cytosol)
   Genes: GDE1

252. Glycerol-3-Phosphate 1-O-Acyltransferase, EC 2.3.1.15
   Palmitoyl Coenzyme A (N-C16:0 Coenzyme A) + Glycerol 3-Phosphate → CoA + 1-Hexadecanoyl-Sn-Glycero-3-Phosphate  (cytosol)
   Genes: GPAT3 or GPAT4
   Evidence: PMID 12573444, 17170135, 17389595